MNXR131452: reaction in the MetaNetX namespace

Reaction: diphosphate + 12-Oxo-10,15(Z)-phytodienoyl-CoA + AMP = ATP + CoA + (9S,13S,15Z)-12-oxophyto-10,15-dienoate
Not balanced or not checked.
Compounds:
- diphosphate (MNXM11; chebi:33019), HO7P2, charge -3, SMILES [H]OP(=O)([O-])OP(=O)([O-])[O-]
- 12-Oxo-10,15(Z)-phytodienoyl-CoA (MNXM165529; sabiorkM:27914)
- AMP (MNXM728294; chebi:456215), C10H12N5O7P, charge -2, SMILES NC1=NC=NC2=C1N=CN2[C@@H]1O[C@H](COP(=O)([O-])[O-])[C@@H](O)[C@H]1O
- ATP (MNXM3; chebi:30616), C10H12N5O13P3, charge -4, SMILES NC1=NC=NC2=C1N=CN2[C@@H]1O[C@H](COP(=O)([O-])OP(=O)([O-])OP(=O)([O-])[O-])[C@@H](O)[C@H]1O
- CoA (MNXM727276; chebi:57287), C21H32N7O16P3S, charge -4, SMILES CC(C)(COP(=O)([O-])OP(=O)([O-])OC[C@H]1O[C@@H](N2C=NC3=C2N=CN=C3N)[C@H](O)[C@@H]1OP(=O)([O-])[O-])[C@@H](O)C(=O)NCCC(=O)NCCS
- (9S,13S,15Z)-12-oxophyto-10,15-dienoate (MNXM729361; chebi:57411), C18H27O3, charge -1, SMILES CC/C=C\C[C@@H]1C(=O)C=C[C@@H]1CCCCCCCC(=O)[O-]
EC numbers: 6.2.1

The same reaction in each source database:
- SABIO-RK 12694: ATP + Coenzyme A + (15Z)-12-Oxophyto-10,15-dienoate = Diphosphate + AMP + 12-Oxo-10,15(Z)-phytodienoyl-CoA
